Organism: Homo sapiens
Source: CORUM
Purification: coimmunoprecipitation
Reference: PMID 15983046

Subunits (3):
- CUL3 (cullin 3): Cullin-3
- RBX1 (ring-box 1): E3 ubiquitin-protein ligase RBX1
- KEAP1 (kelch like ECH associated protein 1): Kelch-like ECH-associated protein 1

Complex: Ubiquitin E3 ligase (CUL3, KEAP1, RBX1)
Functions: Cul3-RING ubiquitin ligase complex; proteasome-mediated ubiquitin-dependent protein catabolic process
